Organism: Homo sapiens
Source: PhosphoSitePlus regulatory sites

Modified sites with a known effect (1):
- K33 monomethylation: VQQSCNYkQLRKGAN | domain Ribosomal_L7Ae | function: molecular association, regulation | protein binding: L3MBTL iso4 (induced) | PMID 23583077

Protein: SNU13 (small nuclear ribonucleoprotein 13)
Protein type: Nucleolus; RNA splicing; RNA-binding; Spliceosome
UniProt: P55769
